2,3-dihydroxybenzoate 3,4-dioxygenase
EC 1.13.11.14
Class: Oxidoreductases > Acting on single donors with incorporation of molecular oxygen (oxygenases) > With incorporation of two atoms of oxygen
Systematic name: 2,3-dihydroxybenzoate:oxygen 3,4-oxidoreductase (ring-opening)
Also called: o-pyrocatechuate oxygenase; 2,3-dihydroxybenzoate 1,2-dioxygenase; 2,3-dihydroxybenzoic oxygenase; 2,3-dihydroxybenzoate oxygenase; 2,3-dihydroxybenzoate:oxygen 3,4-oxidoreductase (decyclizing)

## Reaction
  2,3-dihydroxybenzoate + O2 = 3-carboxy-2-hydroxymuconate semialdehyde

## Reactions in KEGG
  2,3-Dihydroxybenzoate + Oxygen <=> 3-Carboxy-2-hydroxymuconate semialdehyde (R01507)

## Substrates
  2,3-dihydroxybenzoate; O2

## Products
  3-carboxy-2-hydroxymuconate semialdehyde

## Pathways
  Benzoate degradation (map00362)
  Microbial metabolism in diverse environments (map01120)

## Orthologs
  2,3-dihydroxy-p-cumate/2,3-dihydroxybenzoate 3,4-dioxygenase (cmtC, dhbA, K10621)

## History
  EC 1.13.11.14 created 1972, modified 1976

## References
  Ribbons DW. Bacterial oxidation of 2,3-dihydroxybenzoic acid - a new oxygenase. Biochem J 99:30 (1966)
